Type: synthetic organic

Targets:
1. unc-51 like autophagy activating kinase 1 [ULK1] (inhibitor, inhibition; pIC50 7.9; human; PMID 33200929)
2. unc-51 like autophagy activating kinase 2 [ULK2] (inhibitor, inhibition; pIC50 5.9; human; PMID 33200929)

Ligand: SBP-7455